Tetrachlorodibenzodioxin (part 27 of 41)
Mus musculus, Comparative Toxicogenomics Database, MeSH D013749

- RELB protein affects the reaction [Tetrachlorodibenzodioxin promotes the reaction [Peptidoglycan results in increased expression of IL22 mRNA]] (PMID 35295139)
- RELB protein affects the reaction [Tetrachlorodibenzodioxin promotes the reaction [TL8-506 results in increased expression of IL22 mRNA]] (PMID 35295139)
- RELB protein affects the reaction [Tetrachlorodibenzodioxin results in increased expression of IL22 mRNA] (PMID 35295139)
- [Tetrachlorodibenzodioxin co-treated with Lipopolysaccharides] results in increased expression of IL22 mRNA (PMID 29689377)
- Tetrachlorodibenzodioxin promotes the reaction [Lipopolysaccharides promotes the reaction [RELB protein binds to IL22 promoter]] (PMID 35295139)
- Tetrachlorodibenzodioxin promotes the reaction [Lipopolysaccharides results in increased expression of IL22 mRNA] (PMID 23999131, 35295139)
- Tetrachlorodibenzodioxin promotes the reaction [Lipopolysaccharides results in increased secretion of IL22 protein] (PMID 35295139)
- Tetrachlorodibenzodioxin promotes the reaction [Peptidoglycan results in increased expression of IL22 mRNA] (PMID 35295139)
- Tetrachlorodibenzodioxin promotes the reaction [TL8-506 results in increased expression of IL22 mRNA] (PMID 35295139)
- Tetrachlorodibenzodioxin promotes the reaction [Lipopolysaccharides results in increased expression of IL23A mRNA] (PMID 23999131)
- Resveratrol inhibits the reaction [Tetrachlorodibenzodioxin results in increased expression of IL2RA protein] (PMID 20715097)
- [TIPARP gene mutant form results in increased susceptibility to Tetrachlorodibenzodioxin] which results in decreased expression of IL2RG mRNA (PMID 25975270)
- [Tetrachlorodibenzodioxin co-treated with Lipopolysaccharides] results in decreased methylation of IL3RA gene (PMID 21212295)
- Pentachlorophenol inhibits the reaction [Tetrachlorodibenzodioxin inhibits the reaction [OVAL protein results in increased secretion of IL4 protein]] (PMID 24051191)
- [Tetrachlorodibenzodioxin co-treated with Ethinyl Estradiol] results in decreased expression of IL4 mRNA (PMID 17942748)
- Tetrachlorodibenzodioxin inhibits the reaction [OVAL protein results in increased secretion of IL4 protein] (PMID 24051191)
- Tetrachlorodibenzodioxin results in increased expression of and results in increased secretion of IL4 protein (PMID 27562557)
- [Tetrachlorodibenzodioxin co-treated with Ethinyl Estradiol] results in increased expression of IL4I1 mRNA (PMID 17942748)
- [Tetrachlorodibenzodioxin co-treated with Ethinyl Estradiol] results in increased expression of IL5 mRNA (PMID 17942748)
- [Tetrachlorodibenzodioxin co-treated with Pentachlorophenol] inhibits the reaction [OVAL protein results in increased secretion of IL5 protein] (PMID 24051191)
- Tetrachlorodibenzodioxin inhibits the reaction [OVAL protein results in increased secretion of IL5 protein] (PMID 24051191)
- Tetrachlorodibenzodioxin inhibits the reaction [Plant Extracts results in increased expression of IL5 protein] (PMID 22491429)
- Tetrachlorodibenzodioxin inhibits the reaction [Plant Extracts results in increased secretion of IL5 protein] (PMID 21804081)
- Lipopolysaccharides promotes the reaction [Tetrachlorodibenzodioxin results in increased expression of IL6 mRNA] (PMID 16687389)
- Tetrachlorodibenzodioxin inhibits the reaction [[CpG ODN 1826 binds to and results in increased activity of TLR9 protein] which results in increased secretion of IL6 protein] (PMID 21097750)
- Tetrachlorodibenzodioxin inhibits the reaction [[Lipopolysaccharides binds to and results in increased activity of TLR4 protein] which results in increased secretion of IL6 protein] (PMID 21097750)
- Tetrachlorodibenzodioxin inhibits the reaction [Lipopolysaccharides results in increased expression of IL6 mRNA] (PMID 14678569, 21131560)
- Tetrachlorodibenzodioxin inhibits the reaction [Lipopolysaccharides results in increased expression of IL6 protein] (PMID 14678569, 21131560)
- Tetrachlorodibenzodioxin promotes the reaction [Lipopolysaccharides results in increased expression of IL6 mRNA] (PMID 23999131)
- Tetrachlorodibenzodioxin promotes the reaction [Lipopolysaccharides results in increased expression of IL6 protein] (PMID 20350561)
- Tetrachlorodibenzodioxin results in increased expression of and results in increased secretion of IL6 protein (PMID 27562557, 27613713, 28302560)
- [Tetrachlorodibenzodioxin co-treated with Ethinyl Estradiol] results in increased expression of ILF2 mRNA (PMID 17942748)
- [Tetrachlorodibenzodioxin co-treated with Ethinyl Estradiol] results in increased expression of IMPA1 mRNA (PMID 17942748)
- [Tetrachlorodibenzodioxin co-treated with Ethinyl Estradiol] results in increased expression of IMPACT mRNA (PMID 17942748)
- [Tetrachlorodibenzodioxin co-treated with Ethinyl Estradiol] results in increased expression of ING1 mRNA (PMID 17942748)
- [Tetrachlorodibenzodioxin co-treated with Ethinyl Estradiol] results in increased expression of ING4 mRNA (PMID 17942748)
- [Tetrachlorodibenzodioxin co-treated with Ethinyl Estradiol] results in increased expression of INHBA mRNA (PMID 17942748)
- [Tetrachlorodibenzodioxin co-treated with Ethinyl Estradiol] results in increased expression of INHBB mRNA (PMID 17942748)
- [Tetrachlorodibenzodioxin co-treated with Ethinyl Estradiol] results in increased expression of INHBC mRNA (PMID 17942748)
- [TIPARP gene mutant form results in increased susceptibility to Tetrachlorodibenzodioxin] which results in decreased expression of INHBE mRNA (PMID 25975270)
- TIPARP gene mutant form promotes the reaction [Tetrachlorodibenzodioxin results in decreased expression of INMT mRNA] (PMID 34129049)
- [Tetrachlorodibenzodioxin co-treated with Lipopolysaccharides] results in decreased methylation of INO80B gene (PMID 21212295)
- [Tetrachlorodibenzodioxin co-treated with Ethinyl Estradiol] results in increased expression of INPP5A mRNA (PMID 17942748)
- [Dietary Sucrose co-treated with Dietary Fats co-treated with bisphenol A co-treated with Diethylhexyl Phthalate co-treated with Tetrachlorodibenzodioxin co-treated with 2,4,5,2',4',5'-hexachlorobiphenyl] results in increased secretion of INS1 protein (PMID 30722647)
- [Tetrachlorodibenzodioxin co-treated with 2,4,5,2',4',5'-hexachlorobiphenyl co-treated with Diethylhexyl Phthalate co-treated with bisphenol A] inhibits the reaction [Estrogens deficiency results in increased secretion of INS1 protein] (PMID 29175711)
- Tetrachlorodibenzodioxin inhibits the reaction [[Dexamethasone co-treated with Rosiglitazone co-treated with 1-Methyl-3-isobutylxanthine co-treated with INS1 protein] results in decreased expression of KLF4 mRNA] (PMID 16054899)
- Tetrachlorodibenzodioxin inhibits the reaction [[Dexamethasone co-treated with Rosiglitazone co-treated with 1-Methyl-3-isobutylxanthine co-treated with INS1 protein] results in decreased expression of KLF5 mRNA] (PMID 16054899)
- Tetrachlorodibenzodioxin inhibits the reaction [[Dexamethasone co-treated with Rosiglitazone co-treated with 1-Methyl-3-isobutylxanthine co-treated with INS1 protein] results in decreased expression of MARCKS mRNA] (PMID 16054899)
- Tetrachlorodibenzodioxin inhibits the reaction [[Dexamethasone co-treated with Rosiglitazone co-treated with 1-Methyl-3-isobutylxanthine co-treated with INS1 protein] results in decreased expression of OGN mRNA] (PMID 16054899)
- Tetrachlorodibenzodioxin inhibits the reaction [[Dexamethasone co-treated with Rosiglitazone co-treated with 1-Methyl-3-isobutylxanthine co-treated with INS1 protein] results in decreased expression of PDGFRB mRNA] (PMID 16054899)
- Tetrachlorodibenzodioxin inhibits the reaction [[Dexamethasone co-treated with Rosiglitazone co-treated with 1-Methyl-3-isobutylxanthine co-treated with INS1 protein] results in decreased expression of PLTP mRNA] (PMID 16054899)
- Tetrachlorodibenzodioxin inhibits the reaction [[Dexamethasone co-treated with Rosiglitazone co-treated with 1-Methyl-3-isobutylxanthine co-treated with INS1 protein] results in decreased expression of TIMP1 mRNA] (PMID 16054899)
- Tetrachlorodibenzodioxin inhibits the reaction [[Dexamethasone co-treated with Rosiglitazone co-treated with 1-Methyl-3-isobutylxanthine co-treated with INS1 protein] results in decreased expression of TIMP2 mRNA] (PMID 16054899)
- Tetrachlorodibenzodioxin inhibits the reaction [[Dexamethasone co-treated with Rosiglitazone co-treated with 1-Methyl-3-isobutylxanthine co-treated with INS1 protein] results in decreased expression of TNFRSF11B mRNA] (PMID 16054899)
- Tetrachlorodibenzodioxin inhibits the reaction [[Dexamethasone co-treated with Rosiglitazone co-treated with 1-Methyl-3-isobutylxanthine co-treated with INS1 protein] results in decreased expression of TUBA1A mRNA] (PMID 16054899)
- Tetrachlorodibenzodioxin inhibits the reaction [[Dexamethasone co-treated with Rosiglitazone co-treated with 1-Methyl-3-isobutylxanthine co-treated with INS1 protein] results in decreased expression of VCAM1 mRNA] (PMID 16054899)
- Tetrachlorodibenzodioxin inhibits the reaction [[Dexamethasone co-treated with Rosiglitazone co-treated with 1-Methyl-3-isobutylxanthine co-treated with INS1 protein] results in increased expression of IRS2 mRNA] (PMID 16054899)
- Tetrachlorodibenzodioxin inhibits the reaction [[Dexamethasone co-treated with Rosiglitazone co-treated with 1-Methyl-3-isobutylxanthine co-treated with INS1 protein] results in increased expression of LDHB mRNA] (PMID 16054899)
- Tetrachlorodibenzodioxin inhibits the reaction [[Dexamethasone co-treated with Rosiglitazone co-treated with 1-Methyl-3-isobutylxanthine co-treated with INS1 protein] results in increased expression of LGALS1 mRNA] (PMID 16054899)
- Tetrachlorodibenzodioxin inhibits the reaction [[Dexamethasone co-treated with Rosiglitazone co-treated with 1-Methyl-3-isobutylxanthine co-treated with INS1 protein] results in increased expression of LPL mRNA] (PMID 16054899)
- Tetrachlorodibenzodioxin inhibits the reaction [[Dexamethasone co-treated with Rosiglitazone co-treated with 1-Methyl-3-isobutylxanthine co-treated with INS1 protein] results in increased expression of MAPK4 mRNA] (PMID 16054899)
- Tetrachlorodibenzodioxin inhibits the reaction [[Dexamethasone co-treated with Rosiglitazone co-treated with 1-Methyl-3-isobutylxanthine co-treated with INS1 protein] results in increased expression of MGLL mRNA] (PMID 16054899)
- Tetrachlorodibenzodioxin inhibits the reaction [[Dexamethasone co-treated with Rosiglitazone co-treated with 1-Methyl-3-isobutylxanthine co-treated with INS1 protein] results in increased expression of MGST1 mRNA] (PMID 16054899)
- Tetrachlorodibenzodioxin inhibits the reaction [[Dexamethasone co-treated with Rosiglitazone co-treated with 1-Methyl-3-isobutylxanthine co-treated with INS1 protein] results in increased expression of NAMPT mRNA] (PMID 16054899)
- Tetrachlorodibenzodioxin inhibits the reaction [[Dexamethasone co-treated with Rosiglitazone co-treated with 1-Methyl-3-isobutylxanthine co-treated with INS1 protein] results in increased expression of ORM1 mRNA] (PMID 16054899)
- Tetrachlorodibenzodioxin inhibits the reaction [[Dexamethasone co-treated with Rosiglitazone co-treated with 1-Methyl-3-isobutylxanthine co-treated with INS1 protein] results in increased expression of ORM2 mRNA] (PMID 16054899)
- Tetrachlorodibenzodioxin inhibits the reaction [[Dexamethasone co-treated with Rosiglitazone co-treated with 1-Methyl-3-isobutylxanthine co-treated with INS1 protein] results in increased expression of ORM3 mRNA] (PMID 16054899)
- Tetrachlorodibenzodioxin inhibits the reaction [[Dexamethasone co-treated with Rosiglitazone co-treated with 1-Methyl-3-isobutylxanthine co-treated with INS1 protein] results in increased expression of PCX mRNA] (PMID 16054899)
- Tetrachlorodibenzodioxin inhibits the reaction [[Dexamethasone co-treated with Rosiglitazone co-treated with 1-Methyl-3-isobutylxanthine co-treated with INS1 protein] results in increased expression of PLIN2 mRNA] (PMID 16054899)
- Tetrachlorodibenzodioxin inhibits the reaction [[Dexamethasone co-treated with Rosiglitazone co-treated with 1-Methyl-3-isobutylxanthine co-treated with INS1 protein] results in increased expression of PLXNA2 mRNA] (PMID 16054899)
- Tetrachlorodibenzodioxin inhibits the reaction [[Dexamethasone co-treated with Rosiglitazone co-treated with 1-Methyl-3-isobutylxanthine co-treated with INS1 protein] results in increased expression of PPARG mRNA] (PMID 16054899)
- Tetrachlorodibenzodioxin inhibits the reaction [[Dexamethasone co-treated with Rosiglitazone co-treated with 1-Methyl-3-isobutylxanthine co-treated with INS1 protein] results in increased expression of PTP4A1 mRNA] (PMID 16054899)
- Tetrachlorodibenzodioxin inhibits the reaction [[Dexamethasone co-treated with Rosiglitazone co-treated with 1-Methyl-3-isobutylxanthine co-treated with INS1 protein] results in increased expression of SCD1 mRNA] (PMID 16054899)
- Tetrachlorodibenzodioxin inhibits the reaction [[Dexamethasone co-treated with Rosiglitazone co-treated with 1-Methyl-3-isobutylxanthine co-treated with INS1 protein] results in increased expression of SERPINE1 mRNA] (PMID 16054899)
- Tetrachlorodibenzodioxin inhibits the reaction [[Dexamethasone co-treated with Rosiglitazone co-treated with 1-Methyl-3-isobutylxanthine co-treated with INS1 protein] results in increased expression of SLC4A4 mRNA] (PMID 16054899)
- Tetrachlorodibenzodioxin inhibits the reaction [[Dexamethasone co-treated with Rosiglitazone co-treated with 1-Methyl-3-isobutylxanthine co-treated with INS1 protein] results in increased expression of SREBF1 mRNA] (PMID 16054899)
- Tetrachlorodibenzodioxin inhibits the reaction [[Dexamethasone co-treated with Rosiglitazone co-treated with 1-Methyl-3-isobutylxanthine co-treated with INS1 protein] results in increased expression of TEAD4 mRNA] (PMID 16054899)
- Tetrachlorodibenzodioxin inhibits the reaction [[Dexamethasone co-treated with Rosiglitazone co-treated with 1-Methyl-3-isobutylxanthine co-treated with INS1 protein] results in increased expression of TOB1 mRNA] (PMID 16054899)
- Tetrachlorodibenzodioxin inhibits the reaction [[Dexamethasone co-treated with Rosiglitazone co-treated with 1-Methyl-3-isobutylxanthine co-treated with INS1 protein] results in increased expression of XDH mRNA] (PMID 16054899)
- Tetrachlorodibenzodioxin inhibits the reaction [Glucose results in increased secretion of INS1 protein] (PMID 31776611)
- Tetrachlorodibenzodioxin promotes the reaction [[Dexamethasone co-treated with Rosiglitazone co-treated with 1-Methyl-3-isobutylxanthine co-treated with INS1 protein] results in decreased expression of PCDH7 mRNA] (PMID 16054899)
- [Tetrachlorodibenzodioxin co-treated with 2,4,5,2',4',5'-hexachlorobiphenyl co-treated with Diethylhexyl Phthalate co-treated with bisphenol A] results in decreased expression of INSIG1 mRNA (PMID 28433925)
- [Tetrachlorodibenzodioxin co-treated with Ethinyl Estradiol] results in increased expression of INSIG1 mRNA (PMID 17942748)
- [Tetrachlorodibenzodioxin co-treated with 2,4,5,2',4',5'-hexachlorobiphenyl co-treated with Diethylhexyl Phthalate co-treated with bisphenol A] results in decreased expression of INSIG2 mRNA (PMID 28433925)
- Tetrachlorodibenzodioxin inhibits the reaction [2,4,5,2',4',5'-hexachlorobiphenyl results in increased expression of INSIG2 mRNA] (PMID 21851831)
- [Tetrachlorodibenzodioxin co-treated with Ethinyl Estradiol] results in increased expression of INSL3 mRNA (PMID 17942748)
- [TIPARP gene mutant form results in increased susceptibility to Tetrachlorodibenzodioxin] which results in increased expression of INSL6 mRNA (PMID 25975270)
- MAPK8 protein affects the reaction [Tetrachlorodibenzodioxin results in decreased expression of INSR protein] (PMID 20181658)
- [Tetrachlorodibenzodioxin co-treated with 2,4,5,2',4',5'-hexachlorobiphenyl co-treated with Diethylhexyl Phthalate co-treated with bisphenol A] results in increased expression of INSR mRNA (PMID 28433925)
- TNF protein affects the reaction [Tetrachlorodibenzodioxin results in decreased expression of INSR protein] (PMID 20181658)
- TNFRSF1A protein affects the reaction [Tetrachlorodibenzodioxin results in decreased expression of INSR protein] (PMID 20181658)
- U 0126 inhibits the reaction [Tetrachlorodibenzodioxin results in decreased expression of INSR protein] (PMID 20181658)
- [Tetrachlorodibenzodioxin co-treated with Ethinyl Estradiol] results in increased expression of IPO11 mRNA (PMID 17942748)
- [Tetrachlorodibenzodioxin co-treated with Ethinyl Estradiol] results in increased expression of IPO4 mRNA (PMID 17942748)
- [Tetrachlorodibenzodioxin co-treated with Ethinyl Estradiol] results in increased expression of IPO5 mRNA (PMID 17942748)
- [Tetrachlorodibenzodioxin co-treated with Ethinyl Estradiol] results in increased expression of IPO7 mRNA (PMID 17942748)
- [TIPARP gene mutant form results in increased susceptibility to Tetrachlorodibenzodioxin] which results in decreased expression of IPPK mRNA (PMID 25975270)
- [Tetrachlorodibenzodioxin affects the methylation of IQCA1 intron] which results in decreased expression of IQCA1 mRNA (PMID 33017471, 33017471)
- [Tetrachlorodibenzodioxin co-treated with Ethinyl Estradiol] results in increased expression of IQCD mRNA (PMID 17942748)
- [Tetrachlorodibenzodioxin co-treated with Ethinyl Estradiol] results in increased expression of IQCF4 mRNA (PMID 17942748)
- [Tetrachlorodibenzodioxin co-treated with Ethinyl Estradiol] results in increased expression of IRAG2 mRNA (PMID 17942748)
- [TIPARP gene mutant form results in increased susceptibility to Tetrachlorodibenzodioxin] which results in decreased expression of IRAK1BP1 mRNA (PMID 25975270)
- [TIPARP gene mutant form results in increased susceptibility to Tetrachlorodibenzodioxin] which results in increased expression of IRAK2 mRNA (PMID 25975270)
- [TIPARP gene mutant form results in increased susceptibility to Tetrachlorodibenzodioxin] which results in decreased expression of IREB2 mRNA (PMID 25975270)
- [Tetrachlorodibenzodioxin co-treated with Ethinyl Estradiol] results in increased expression of IRF3 mRNA (PMID 17942748)
- [Tetrachlorodibenzodioxin co-treated with Ethinyl Estradiol] results in increased expression of IRF5 mRNA (PMID 17942748)
- [Tetrachlorodibenzodioxin co-treated with Ethinyl Estradiol] results in increased expression of IRF7 mRNA (PMID 17942748)
- 2,4,5,2',4',5'-hexachlorobiphenyl inhibits the reaction [Tetrachlorodibenzodioxin results in increased expression of IRF8 mRNA] (PMID 21851831)
- [Tetrachlorodibenzodioxin co-treated with Ethinyl Estradiol] results in increased expression of IRF9 mRNA (PMID 17942748)
- [Tetrachlorodibenzodioxin co-treated with Ethinyl Estradiol] results in increased expression of IRGM1 mRNA (PMID 17942748)
- Colforsin inhibits the reaction [Tetrachlorodibenzodioxin results in increased expression of IRS1 mRNA] (PMID 17407152)
- MAPK8 protein affects the reaction [Tetrachlorodibenzodioxin results in decreased expression of IRS1 protein] (PMID 20181658)
- N-(2-(4-bromocinnamylamino)ethyl)-5-isoquinolinesulfonamide inhibits the reaction [Tetrachlorodibenzodioxin results in increased expression of IRS1 mRNA] (PMID 17407152)
- orientin inhibits the reaction [Tetrachlorodibenzodioxin results in decreased expression of IRS1 protein] (PMID 32044341)
- [Tetrachlorodibenzodioxin co-treated with 2,4,5,2',4',5'-hexachlorobiphenyl co-treated with Diethylhexyl Phthalate co-treated with bisphenol A] results in decreased expression of IRS1 mRNA (PMID 28433925)
- TNF protein affects the reaction [Tetrachlorodibenzodioxin results in decreased expression of IRS1 protein] (PMID 20181658)
- TNFRSF1A protein affects the reaction [Tetrachlorodibenzodioxin results in decreased expression of IRS1 protein] (PMID 20181658)
- U 0126 inhibits the reaction [Tetrachlorodibenzodioxin results in decreased expression of IRS1 protein] (PMID 20181658)
- [Tetrachlorodibenzodioxin co-treated with 2,4,5,2',4',5'-hexachlorobiphenyl co-treated with Diethylhexyl Phthalate co-treated with bisphenol A] results in decreased expression of IRS2 mRNA (PMID 28433925)
- [Tetrachlorodibenzodioxin co-treated with Ethinyl Estradiol] results in decreased expression of IRX3 mRNA (PMID 17942748)
- [Tetrachlorodibenzodioxin co-treated with Ethinyl Estradiol] results in increased expression of ISG20 mRNA (PMID 17942748)
- [TIPARP gene mutant form results in increased susceptibility to Tetrachlorodibenzodioxin] which results in decreased expression of ISG20 mRNA (PMID 25975270)
- [Tetrachlorodibenzodioxin co-treated with Ethinyl Estradiol] results in decreased expression of ISLR mRNA (PMID 17942748)
- Tetrachlorodibenzodioxin promotes the reaction [tributyltin results in increased expression of ITGAM mRNA] (PMID 22749964)
- Tetrachlorodibenzodioxin inhibits the reaction [[CpG ODN 1826 binds to and results in increased activity of TLR9 protein] which results in increased expression of ITGAX protein] (PMID 21097750)
- Tetrachlorodibenzodioxin inhibits the reaction [[Imiquimod binds to and results in increased activity of TLR7 protein] which results in increased expression of ITGAX protein] (PMID 21097750)
- Tetrachlorodibenzodioxin inhibits the reaction [[Lipopolysaccharides binds to and results in increased activity of TLR4 protein] which results in increased expression of ITGAX protein] (PMID 21097750)
- [Tetrachlorodibenzodioxin co-treated with Ethinyl Estradiol] results in increased expression of ITGB1BP1 mRNA (PMID 17942748)
- [Tetrachlorodibenzodioxin co-treated with Ethinyl Estradiol] results in increased expression of ITGB1BP2 mRNA (PMID 17942748)
- [Tetrachlorodibenzodioxin co-treated with Ethinyl Estradiol] results in increased expression of ITGB2L mRNA (PMID 17942748)
- [Tetrachlorodibenzodioxin co-treated with Ethinyl Estradiol] results in increased expression of ITGB3 mRNA (PMID 17942748)
- [Tetrachlorodibenzodioxin co-treated with Ethinyl Estradiol] results in decreased expression of ITGB5 mRNA (PMID 17942748)
- [Tetrachlorodibenzodioxin co-treated with Ethinyl Estradiol] results in increased expression of ITGB7 mRNA (PMID 17942748)
- [Tetrachlorodibenzodioxin co-treated with Ethinyl Estradiol] results in increased expression of ITIH2 mRNA (PMID 17942748)
- [Tetrachlorodibenzodioxin co-treated with Ethinyl Estradiol] results in increased expression of ITIH4 mRNA (PMID 17942748)
- [Tetrachlorodibenzodioxin co-treated with Ethinyl Estradiol] results in increased expression of ITM2B mRNA (PMID 17942748)
- [Tetrachlorodibenzodioxin co-treated with Ethinyl Estradiol] results in increased expression of ITM2C mRNA (PMID 17942748)
- [Tetrachlorodibenzodioxin co-treated with Ethinyl Estradiol] results in increased expression of ITPR1 mRNA (PMID 17942748)
- TIPARP gene mutant form promotes the reaction [Tetrachlorodibenzodioxin results in increased expression of IVL mRNA] (PMID 34129049)
- [Tetrachlorodibenzodioxin co-treated with Ethinyl Estradiol] results in increased expression of IVNS1ABP mRNA (PMID 17942748)
- [TIPARP gene mutant form results in increased susceptibility to Tetrachlorodibenzodioxin] which results in decreased expression of IVNS1ABP mRNA (PMID 25975270)
- [Tetrachlorodibenzodioxin co-treated with Ethinyl Estradiol] results in increased expression of IZUMO1R mRNA (PMID 17942748)
- [Tetrachlorodibenzodioxin co-treated with Lipopolysaccharides] results in decreased methylation of IZUMO1R gene (PMID 21212295)
- [TIPARP gene mutant form results in increased susceptibility to Tetrachlorodibenzodioxin] which results in increased expression of JAG1 mRNA (PMID 25975270)
- [Tetrachlorodibenzodioxin co-treated with Ethinyl Estradiol] results in increased expression of JAM2 mRNA (PMID 17942748)
- [TIPARP gene mutant form results in increased susceptibility to Tetrachlorodibenzodioxin] which results in decreased expression of JAM2 mRNA (PMID 25975270)
- [Tetrachlorodibenzodioxin co-treated with Ethinyl Estradiol] results in increased expression of JARID2 mRNA (PMID 17942748)
- Tetrachlorodibenzodioxin inhibits the reaction [Lipopolysaccharides results in increased expression of JCHAIN mRNA] (PMID 14600275, 18483191, 19675145)
- [TIPARP gene mutant form results in increased susceptibility to Tetrachlorodibenzodioxin] which results in decreased expression of JKAMP mRNA (PMID 25975270)
- [TIPARP gene mutant form results in increased susceptibility to Tetrachlorodibenzodioxin] which results in decreased expression of JMJD4 mRNA (PMID 25975270)
- [TIPARP gene mutant form results in increased susceptibility to Tetrachlorodibenzodioxin] which results in increased expression of JOSD1 mRNA (PMID 25975270)
- [Tetrachlorodibenzodioxin affects the methylation of JPH1 enhancer] which results in increased expression of JPH1 mRNA (PMID 33017471, 33017471)
- [Tetrachlorodibenzodioxin co-treated with Ethinyl Estradiol] results in increased expression of JPH3 mRNA (PMID 17942748)
- [Tetrachlorodibenzodioxin co-treated with Ethinyl Estradiol] results in increased expression of JPT1 mRNA (PMID 17942748)
- [Tetrachlorodibenzodioxin co-treated with 4-(N-methyl-N-nitrosamino)-1-(3-pyridyl)-1-butanone] results in decreased expression of JUN mRNA (PMID 21167638)
- Tetrachlorodibenzodioxin inhibits the reaction [Lipopolysaccharides results in increased expression of JUN mRNA] (PMID 12051995)
- Tetrachlorodibenzodioxin inhibits the reaction [Lipopolysaccharides results in increased phosphorylation of JUN protein] (PMID 20348231)
- Tetrachlorodibenzodioxin inhibits the reaction [NFE2L2 gene mutant form results in decreased expression of JUN mRNA] (PMID 21846477)
- Tetrachlorodibenzodioxin promotes the reaction [Lipopolysaccharides results in increased expression of JUN protein] (PMID 20348231)
- [TIPARP gene mutant form results in increased susceptibility to Tetrachlorodibenzodioxin] which results in decreased expression of JUP mRNA (PMID 25975270)
- [TIPARP gene mutant form results in increased susceptibility to Tetrachlorodibenzodioxin] which results in increased expression of KANK1 mRNA (PMID 25975270)
- [TIPARP gene mutant form results in increased susceptibility to Tetrachlorodibenzodioxin] which results in increased expression of KANK2 mRNA (PMID 25975270)
- [Tetrachlorodibenzodioxin affects the methylation of KAT6B intron] which results in decreased expression of KAT6B mRNA (PMID 33017471, 33017471)
- [TIPARP gene mutant form results in increased susceptibility to Tetrachlorodibenzodioxin] which results in increased expression of KBTBD12 mRNA (PMID 25975270)
- [Tetrachlorodibenzodioxin co-treated with Ethinyl Estradiol] results in increased expression of KBTBD2 mRNA (PMID 17942748)
- [Tetrachlorodibenzodioxin co-treated with Ethinyl Estradiol] results in increased expression of KCMF1 mRNA (PMID 17942748)
- [Tetrachlorodibenzodioxin co-treated with Ethinyl Estradiol] results in increased expression of KCNH2 mRNA (PMID 17942748)
- Indomethacin inhibits the reaction [Tetrachlorodibenzodioxin results in decreased expression of KCNJ1 mRNA] (PMID 19782052)
- PTGES protein affects the reaction [Tetrachlorodibenzodioxin results in decreased expression of KCNJ1 mRNA] (PMID 22430074)
- [Tetrachlorodibenzodioxin co-treated with Ethinyl Estradiol] results in decreased expression of KCNJ8 mRNA (PMID 17942748)
- [TIPARP gene mutant form results in increased susceptibility to Tetrachlorodibenzodioxin] which results in increased expression of KCNK1 mRNA (PMID 25975270)
- [Tetrachlorodibenzodioxin co-treated with Lipopolysaccharides] results in increased methylation of KCNK7 gene (PMID 21212295)
- [Tetrachlorodibenzodioxin affects the methylation of KCNN3 intron] which results in increased expression of KCNN3 mRNA (PMID 33017471, 33017471)
- [Tetrachlorodibenzodioxin co-treated with Ethinyl Estradiol] results in increased expression of KCNQ3 mRNA (PMID 17942748)
- [Tetrachlorodibenzodioxin co-treated with Ethinyl Estradiol] results in increased expression of KCTD15 mRNA (PMID 17942748)
- [Tetrachlorodibenzodioxin co-treated with Ethinyl Estradiol] results in increased expression of KCTD3 mRNA (PMID 17942748)
- [TIPARP gene mutant form results in increased susceptibility to Tetrachlorodibenzodioxin] which results in decreased expression of KCTD7 mRNA (PMID 25975270)
- [Tetrachlorodibenzodioxin co-treated with Ethinyl Estradiol] results in increased expression of KCTD9 mRNA (PMID 17942748)
- [Tetrachlorodibenzodioxin co-treated with Ethinyl Estradiol] results in increased expression of KDELR2 mRNA (PMID 17942748)
- [Tetrachlorodibenzodioxin co-treated with Ethinyl Estradiol] results in increased expression of KDELR3 mRNA (PMID 17942748)
- [Tetrachlorodibenzodioxin co-treated with Ethinyl Estradiol] results in increased expression of KDM1A mRNA (PMID 17942748)
- [Tetrachlorodibenzodioxin co-treated with Ethinyl Estradiol] results in increased expression of KDM2A mRNA (PMID 17942748)
- [TIPARP gene mutant form results in increased susceptibility to Tetrachlorodibenzodioxin] which results in increased expression of KDM3A mRNA (PMID 25975270)
- [Tetrachlorodibenzodioxin co-treated with Ethinyl Estradiol] results in increased expression of KDM4B mRNA (PMID 17942748)
- [Tetrachlorodibenzodioxin co-treated with Lipopolysaccharides] results in increased methylation of KDM5A gene (PMID 21212295)
- [Tetrachlorodibenzodioxin co-treated with Ethinyl Estradiol] results in increased expression of KIF13B mRNA (PMID 17942748)
- [Tetrachlorodibenzodioxin co-treated with Ethinyl Estradiol] results in increased expression of KIF1B mRNA (PMID 17942748)
